growth differentiation factor 2
KEGG ortholog K05503
Symbol: GDF2, BMP9

## Pathways
  Cytokine-cytokine receptor interaction (map04060)

## Diseases
  Hereditary hemorrhagic telangiectasia (H00533)

## Functional classification
  KEGG Orthology (KO) > Brite Hierarchies > Protein families: signaling and cellular processes > Cytokines and neuropeptides
  Cytokines and neuropeptides > Cytokines > Transforming growth factors (RSTK binding)

## Genes in model organisms
  Homo sapiens (human): GDF2
  Mus musculus (house mouse): Gdf2
  Rattus norvegicus (rat): Gdf2
  Danio rerio (zebrafish): gdf2

## References
  Lopez-Coviella I et al. Bone morphogenetic protein 9 induces the transcriptome of basal forebrain cholinergic neurons. Proc Natl Acad Sci U S A 102:6984-9 (2005) doi:10.1073/pnas.0502097102
